One subsystem of OptFlux repository model iCyj826, a genome-scale metabolic model of an organism that the file does not name: 4 reactions and 5 genes.
The model file names no subsystems; reactions are grouped by the subsystem or pathway that their identifiers have in BiGG, VMH, KEGG or MetaCyc, so a group may be only a fragment of its pathway.

- H2O + Glyceride ⇌ H+ + Glycerol + Carboxylic acid in the cytosol. Glycerol-ester acylhydrolase (EC 3.1.1.23), encoded by Cyan7822_5079.
- NAD + Glycerol ⇌ NADH + H+ + Glycerone in the cytosol. Glycerol:NAD+ oxidoreductase (EC 1.1.1.6), encoded by Cyan7822_0246.
- NADP + Glycerol ⇌ H+ + NADPH + D-Glyceraldehyde in the cytosol. Glycerol:NADP+ oxidoreductase (EC 1.1.1.1), encoded by (Cyan7822_1604) and (Cyan7822_3475).
- H2O + NAD + D-Glyceraldehyde → NADH + 2 H+ + Glycerate in the cytosol. D-Glyceraldehyde:NAD+ oxidoreductase (EC 1.2.1.3), encoded by Cyan7822_5005.

Subsystem: Glycerolipid metabolism